One lipid class (a kind of 2-acylglycerol), from SwissLipids.
SMILES: OCC(CO)OC(=O)*

Together, these records describe oxidized 2-acylglycerol.